photosynthetic reaction center L subunit
KEGG ortholog K08928
Symbol: pufL

Pathways:
* Two-component system (map02020)

Modules:
* Anoxygenic photosystem II (M00597)

Functional classification:
* KEGG Orthology (KO) > Brite Hierarchies > Protein families: metabolism > Photosynthesis proteins
* Photosynthesis proteins > Anoxygenic photosystem > Purple bacteria - Photosystem II related [OT] > RC-LH1 complex
